Gluconeogenesis in Saccharophagus degradans (strain 2-40 / ATCC 43961 / DSM 17024)

Class: Carbohydrate biosynthesis

Member: Fructose-1,6-bisphosphatase class 1, gene fbp (Sde_1278), UniProt Q21L89, EC 3.1.3.11
  beta-D-fructose 1,6-bisphosphate + H2O = beta-D-fructose 6-phosphate + phosphate [RHEA:11064]
  Cofactors: Mg(2+)
  Location: Cytoplasm
  Evidence for the pathway: by sequence model
Member: Fructose-1,6-bisphosphatase class 3, gene fbp (Sde_3278), UniProt Q21FJ6, EC 3.1.3.11
  beta-D-fructose 1,6-bisphosphate + H2O = beta-D-fructose 6-phosphate + phosphate [RHEA:11064]
  Cofactors: Mn(2+)
  Evidence for the pathway: by sequence model
Member: Glucose-6-phosphate isomerase, gene pgi (Sde_1006), UniProt Q21M11, EC 5.3.1.9
  alpha-D-glucose 6-phosphate = beta-D-fructose 6-phosphate [RHEA:11816]
  Location: Cytoplasm
  Evidence for the pathway: by sequence model
